Relations of Homo sapiens CT83 in Comparative Toxicogenomics Database, through Pathway Commons

CT83 is affected by benzo[a]pyrene [PMID 27901495]; cadmium atom [PMID 35301059]; permethrin [PMID 37047231].